Automatic matches of the figure's words to Homo sapiens gene names (unchecked): SLC31A1, EBF2, MAP3K5, MAPK11, EBF1, MAPK13, MAPK8, MAPK9, MAPK1, MAPK3, MAPK10, MAPK12, MAPK14

Caption: ET signaling and degradation of EIN3 by 26 proteasome. In air, the MAPK-cascade is repressed, the ET downstream components EIN2, EIN5 and EIN6 inhibited and EIN3 ubiquinated and degradated by 26S proteasome. In the presence of ET, the EtRs are inactivated, CTR1 is not active and the repression on the downstream pathway do not exist; thus, the ET signal is transmitted to EIN3, which accumulates in the nucleus and activates gene expression. Ub, ubiquitin.
Paper: How Ethylene Works in the Reproductive Organs of Higher Plants. Francisco De la Torre, et al. Plant Signal Behav. 2006 Sep-Oct;1(5):231-242. PMC2634124, Figure 3
Pathway figure: ET signaling and degradation of EIN3 by 26 proteasome
